Organism: Homo sapiens
Source: kinase.com, family

Members (5):
BCKDK, PDK1, PDK2, PDK3, PDK4

Category: PDHK